CamK2
Bos taurus, iPTMnet

Note: the organism is that of the substrates

Substrates (phosphorylation sites) (1):
- KCNMA1 (potassium calcium-activated channel subfamily M alpha 1): T139 (UniProt); PMID 16341213
